Melatonin metabolism and effects
Organism: Homo sapiens. WikiPathways WP3298.
Classified as: sleep disorder; developmental disorder of mental health; cancer; hormone signaling pathway

Melatonin is an important regulator of circadian rythmus and influences also insulin secretion, immune function, retinal function and neuroprotection. The synthesis starts with the amino acid tryptophan which is catalyzed to serotonin. AANAT and ASMT catalyze the reaction to N-acetylserotonin and melatonin, respectively. Melatonin is mainly discarded by the liver enzyme CYP1A2 but other enzymes from the cytochrome family are also known to metabolize melatonin. Recent investigation show e.g. that melatonin plays an important role in colon cancer growth. 


Proteins on this pathway have targeted assays available via the CPTAC Assay Portal.

How the pathway is wired (the order is not curated; it follows the arrows of the diagram):
1. ([Biogenic amine synthesis], [Tryptophan metabolism]) leads to Serotonin
2. Serotonin is converted to 5-Hydroxyindoleacetic acid (catalysed by MAOA)
3. Serotonin is converted to N-Acetylserotonin (catalysed by AANAT)
4. N-Acetylserotonin is converted to Melatonin (catalysed by ASMT)
5. Melatonin inhibits (edu-1-mRNA, cAMP)
6. Melatonin inhibits AANAT
7. Melatonin inhibits ECE-1 (ECE1)
8. Melatonin is converted to N-Acetylserotonin (catalysed by CYP2C19, CYP1A2)
9. Melatonin stimulates PKC (PRKCA)
10. Melatonin binds (MTNR1B, MTNR1A)
11. Melatonin is converted to 5-Methoxytryptamine (catalysed by ACHE)
12. Melatonin is converted to (cyclic 6-hydroxymelatonin, cyclic 3-hydroxymelatonin) (catalysed by free radicals)
13. Melatonin is converted to 6-Hydroxymelatonin (catalysed by CYP1A2, CYP1A1, CYP2C19, CYP1B1)
14. (edu-1-mRNA, cAMP) stimulates (NFKB1, FOXO1)
15. (NFKB1, FOXO1) stimulates EDN1
16. EDN1 stimulates [Cancer growth]
17. PKC (PRKCA) stimulates CAM (CALM1)
18. CAM (CALM1) stimulates CaMK2 (CAMK2A)
19. CaMK2 (CAMK2A) stimulates MAP2
20. MAP2 stimulates [Cytoskeleton rearrangement Dendrite formation]
21. (MTNR1B, MTNR1A) stimulates PKC (PRKCA)
22. 5-Methoxytryptamine is converted to Serotonin (catalysed by CYP2D6)
23. 5-Methoxytryptamine leads to (Pinoline, N,N-Dimethyltryptamine, Bufotenin)
24. 6-Hydroxymelatonin is converted to 6-Sulfatoxymelatonin (inhibited by Ethinhyloestradiol; catalysed by SULT1A1)
25. APOE stimulates MAOA
26. Noradrenaline stimulates cAMP
27. cAMP binds ADRB (ADRB1)
28. ADRB (ADRB1) stimulates PKA
29. AANAT is converted to degradation
30. AANAT is converted to AANAT (catalysed by PKA)
31. Lipopolysaccharide inhibits hsa-mir-126 (MIR126) (inhibited by Melatonin)
32. Lipopolysaccharide inhibits hsa-mir-146a (MIR146A) (inhibited by Melatonin)
33. Lipopolysaccharide inhibits SIRT1 (inhibited by Melatonin)
34. hsa-mir-146a (MIR146A) binds TRAF6
35. hsa-mir-146a (MIR146A) binds IRAK1
36. TRAF6 leads to Inflammation Autophagy
37. IRAK1 leads to Inflammation Autophagy
38. SIRT1 leads to Inflammation Autophagy
39. 5-methoxypsoralen inhibits (CYP1B1, CYP1A1, CYP1A2, CYP2C19)
40. (ARNTL (BMAL1), CLOCK) -> (Clock, Arntl) (transcription/translation) (stimulated by (MTNR1B, MTNR1A))
41. (Clock, Arntl) stimulates (PER2, PER3, PER1, CRY2, CRY1)
42. (PER2, PER3, PER1, CRY2, CRY1) -> (Cry, Per) (transcription/translation)
43. (Cry, Per) inhibits (Clock, Arntl)
44. (Cry, Per) is converted to (Per, Cry) (catalysed by (CSNK1D, GSK3B, CSNK1E))
45. (Per, Cry) is converted to degradation

Members (40): MAP2, CLOCK, MTNR1B, Cry, SULT1A1, CSNK1D, EDN1, CALM1, CYP1B1, ACHE, CAMK2A, MAOA, Arntl, BMAL1, CYP2D6, TRAF6, IRAK1, PER2, MIR146A, MTNR1A, Per, PRKCA, AANAT, GSK3B, CSNK1E, SIRT1, ADRB1, NFKB1, FOXO1, CYP1A1, PER3, ECE1, APOE, PER1, CYP1A2, ASMT, CYP2C19, CRY2, CRY1, MIR126

Compounds: N-Acetylserotonin (CHEBI:17697), Serotonin (CHEBI:28790), Lipopolysaccharide (CHEBI:16412), 5-Hydroxyindoleacetic acid (CHEBI:27823), free radicals (CHEBI:26519), Pinoline (PubChem-compound 1868), 5-Methoxytryptamine (CHEBI:2089), Melatonin (CHEBI:16796), cyclic 6-hydroxymelatonin (HMDB0060810), Ethinhyloestradiol (PubChem-compound 5991), 6-Sulfatoxymelatonin (HMDB0041815), cAMP (CHEBI:17489), N,N-Dimethyltryptamine (CHEBI:28969), 5-methoxypsoralen (PubChem-compound 2355), Noradrenaline (CHEBI:33569), 6-Hydroxymelatonin (CHEBI:2198), Bufotenin (CHEBI:3210), cyclic 3-hydroxymelatonin (HMDB0060069)

Linked pathways: Cytoskeleton rearrangement Dendrite formation; Biogenic amine synthesis; Tryptophan metabolism; Circadian rhythm; Cancer growth
Diagram labels: Melatonin effects; Melatonin synthesis and breakdown; Light
Notes on components:
- CAM (CALM1): calmodulin 1, CALM1
- CYP1B1: Low expression in liver, high expression in (fetal) brain and kidney
- ACHE: AAA (aryl-acylamidase) is a subfunction of ACHE
- CYP2D6: proven only for rat
- 5-Methoxytryptamine: 0-methylserotonin
- PKC (PRKCA): PCK - alpha (literature does not give the exact subclass of PCK)
- CYP1A2: Synonym CP12, P3-450
- CYP1A2: Main melatonin hydroxylating enzyme
Literature for components:
- SULT1A1: PMID 25738837
- [Cytoskeleton rearrangement Dendrite formation]: PMID 25603176
- EDN1: PMID 24628039
- CYP1B1: PMID 15616152
- ACHE: PMID 12618595
- MAOA: PMID 22225631
- CYP2D6: PMID 12618595
- hsa-mir-146a (MIR146A): PMID 27441728
- Ethinhyloestradiol: PMID 24732412
- SIRT1: PMID 27441728
- 5-methoxypsoralen: PMID 24732412
- CYP1A1: PMID 15616152
- Noradrenaline: PMID 16399907
- APOE: PMID 22225631
- CYP1A2: PMID 25059483, 15616152
- CYP2C19: PMID 15616152
- hsa-mir-126 (MIR126): PMID 27441728
References:
- Yu AM et al. (2003) Regeneration of serotonin from 5-methoxytryptamine by polymorphic human CYP2D6 Pharmacogenetics. 2003 Mar;13(3):173-81.. PMID 12618595
- Liu YJ et al. (2012) Apolipoprotein E influences melatonin biosynthesis by regulating NAT and MAOA expression in C6 cells. J Pineal Res. PMID 22225631
- Domínguez-Alonso A et al. (2015) Melatonin stimulates dendrite formation and complexity in the hilar zone of the rat hippocampus: participation of the Ca++/Calmodulin complex. Int J Mol Sci. PMID 25603176
- Carloni S et al. (2016) Melatonin modulates neonatal brain inflammation through ER stress, autophagy and miR-34a/SIRT1 pathway. J Pineal Res. PMID 27441728
- Schomerus C et al. (2005) Mechanisms regulating melatonin synthesis in the mammalian pineal organ. Ann N Y Acad Sci. PMID 16399907
- León J et al. (2014) Melatonin reduces endothelin-1 expression and secretion in colon cancer cells through the inactivation of FoxO-1 and NF-κβ J Pineal Res. 2014 May;56(4):415-26.. PMID 24628039
- Veatch OJ et al. (2015) Genetic variation in melatonin pathway enzymes in children with autism spectrum disorder and comorbid sleep onset delay. J Autism Dev Disord. PMID 25059483
- Tian X et al. (2015) Sulfation of melatonin: enzymatic characterization, differences of organs, species and genders, and bioactivity variation. Biochem Pharmacol. PMID 25738837
- Papagiannidou E et al. (2014) Potential drug interactions with melatonin. Physiol Behav. PMID 24732412
- Ma X et al. (2005) Metabolism of melatonin by human cytochromes p450. Drug Metab Dispos. PMID 15616152